Metabolism of glycerol in Pseudomonas putida  KT2440 involves a combination of special processing pathways coupled to both glycolytic and gluconeogenic routes
Biochemistry, genetics and biotechnology of glycerol utilization in Pseudomonas species. Ignacio Poblete‐Castro, et al. Microb Biotechnol. 2020 Jan;13(1):32-53. PMC6922529, F3

The metabolism of glycerol in Pseudomonas putida KT2440 involves a combination of special processing pathways coupled to both glycolytic and gluconeogenic routes. Reactions within the upstream central carbon metabolism in strain KT2440 affected by growth on glycerol as indicated by transcriptome and metabolic flux analyses are shown in this scheme. The biochemical network sketches the main pathways involved in carbon processing along with the enzymes catalysing the corresponding conversions. In some cases, reactions have been lumped to simplify the diagram (e.g. within the non‐oxidative pentose phosphate pathway), and only some isoforms of the corresponding enzymes are shown. Further metabolism of acetyl‐coenzyme A (acetyl‐CoA) is indicated by a wide shaded arrow. Glyceraldehyde‐3‐P (GA3P) is highlighted as a key node connecting the main metabolic blocks (indicated in the diagram as ‘initial processing steps’, ‘gluconeogenesis and anabolism’ and ‘catabolism’) active in glycerol‐grown cells. DHAP, dihydroxyacetone‐P; PEP, phosphoenolpyruvate. The transcriptomic and fluxomic data used in this diagram have been gathered from Nikel et al. (), Nikel et al. () and Beckers et al. ().
